MNXR145098: glycine:tRNA(Gly) ligase (AMP-forming)

Reaction: diphosphate (MNXM11) + AMP (MNXM728294) + Glycyl-tRNA(Gly) (MNXM741183) = glycine (MNXM29) + ATP (MNXM3) + a tRNAGly (MNXM90340)
Not balanced or not checked.
Compounds:
- diphosphate (MNXM11; chebi:33019), HO7P2, charge -3, SMILES [H]OP(=O)([O-])OP(=O)([O-])[O-]
- AMP (MNXM728294; chebi:456215), C10H12N5O7P, charge -2, SMILES NC1=NC=NC2=C1N=CN2[C@@H]1O[C@H](COP(=O)([O-])[O-])[C@@H](O)[C@H]1O
- Glycyl-tRNA(Gly) (MNXM741183; seedM:cpd12100)
- glycine (MNXM29; chebi:57305), C2H5NO2, charge 0, SMILES [NH3+]CC(=O)[O-]
- ATP (MNXM3; chebi:30616), C10H12N5O13P3, charge -4, SMILES NC1=NC=NC2=C1N=CN2[C@@H]1O[C@H](COP(=O)([O-])OP(=O)([O-])OP(=O)([O-])[O-])[C@@H](O)[C@H]1O
- a tRNAGly (MNXM90340; metacycM:GLY-tRNAs), C28H34N11O21P3*, charge -3, SMILES [*]OP(=O)([O-])OC[C@H]1O[C@@H](N2C=CC(N)=NC2=O)[C@H](O)[C@@H]1OP(=O)([O-])OC[C@H]1O[C@@H](N2C=CC(N)=NC2=O)[C@H](O)[C@@H]1OP(=O)([O-])OC[C@H]1O[C@@H](N2C=NC3=C(N)N=CN=C32)[C@H](O)[C@@H]1O
EC numbers: 6.1.1.14 (glycine--tRNA ligase)

The same reaction in each source database:
- ModelSEED rxn06438 (glycine:tRNA(Gly) ligase (AMP-forming); Glycine:tRNA(Gly) ligase (AMP-forming); Glycyl-tRNA synthetase; R03654; glycine---tRNA ligase; glycine--trna ligase): ATP + Glycine + tRNA(Gly) = PPi + AMP + H+ + Glycyl-tRNA(Gly)
- ModelSEED rxn35213 (glycine---tRNA ligase, mitochondria; Glycine:tRNA(Gly) ligase (AMP-forming); Glycyl-tRNA synthetase; R_GLYTLm; glycine---tRNA ligase; glycine--trna ligase; glycine:tRNA(Gly) ligase (AMP-forming)): ATP + Glycine + tRNA(Gly) = PPi + AMP + H+ + Glycyl-tRNA(Gly)
